Text mining of the figure suggests these Homo sapiens genes: LIF, LIFR, H19, SMAD3, STAT3
Text mining of the figure suggests these Mus musculus genes: Lif, H19, Tgfbr2, Smad3, Stat3

Caption: Schematic representation of autocrine/paracrine IL-6 or the LIF/gp130/STAT3 pathway in PDAC sphere cells. In PDAC sphere cells in which CSCs are enriched (CSC-like cells), binding of autocrine/paracrine IL-6 or LIF to each receptor (IL-6R or LIFR, respectively) induces gp130 homodimerization or LIFR/gp130 complex formation to thereby activating JAKs followed by phosphorylation of gp130, ultimately leading to STAT3 activation. This pathway contributes to the maintenance of stemness features and expression of MT1-MMP and TGFβ-RII. Expression of TGFβ-RII via the gp130/STAT3 pathway affects TGF-β1/Smad signaling to promote EMT induction. Additionally, p-STAT3 can access the active promoter region of H19 and contribute to its transcription. Therefore, autocrine/paracrine IL-6 or the LIF/gp130/STAT3 pathway in PDAC CSC-like cells is believed to eventually lead to invasion and metastasis, both of which are hallmarks of malignancy.
Paper: Gp130-Mediated STAT3 Activation Contributes to the Aggressiveness of Pancreatic Cancer through H19 Long Non-Coding RNA Expression. Norihiko Sasaki, et al. Cancers (Basel). 2022 May;14(9):2055. PMC9100112, F9
Pathway figure: Gp130-Mediated STAT3 Activation Contributes to the Aggressiveness of Pancreatic Cancer through H19 Long Non-Coding RNA Expression
